Reaction: sn-glycerol 3-phosphocholine + 2 Fatty acid = phosphatidylcholine(1+) + 2 H2O
Not balanced or not checked.
Compounds:
- sn-glycerol 3-phosphocholine (MNXM1369256; chebi:16870), C8H20NO6P, charge 0, SMILES C[N+](C)(C)CCOP(=O)([O-])OC[C@H](O)CO
- Fatty acid (MNXM739606; keggC:C00162), CHO2*, charge 0, SMILES [*]C(=O)O
- phosphatidylcholine(1+) (MNXM726687; chebi:49183), C10H19NO8P*2, charge 1, SMILES [*]C(=O)OCC(COP(=O)(O)OCC[N+](C)(C)C)OC([*])=O
- H2O (WATER; mnx:WATER), H2O, charge 0, SMILES [H]O[H]

The same reaction in each source database:
- KEGG: Phosphatidylcholine + 2 H2O <=> sn-Glycero-3-phosphocholine + 2 Fatty acid

Names: phosphatidylcholine acylhydrolase; lysophospholipase
EC numbers: 3.1.1.5 (lysophospholipase)
Source identifiers: KEGG R01309
MetaNetX MNXR147215
